vipas39 (ZFIN:ZDB-GENE-040520-1)
GO-CAM causal activity model. Organism: Danio rerio.

Annotated activities:
- vipas39 acts causally upstream of or within hepaticobiliary system development [PMID 20190753]